MNXR114193: S-adenosyl-L-methionine:nocardicin-G 3-amino-3-carboxypropyltransferase

Reaction: S-methyl-5'-thioadenosine + H(+) + isonocardicin C = S-adenosyl-L-methionine + nocardicin G
Mass and charge balanced.
Compounds:
- S-methyl-5'-thioadenosine (MNXM1101977; chebi:17509), C11H15N5O3S, charge 0, SMILES CSC[C@H]1O[C@@H](N2C=NC3=C2N=CN=C3N)[C@H](O)[C@@H]1O
- H(+) (MNXM1; mnx:PROTON), H, charge 1, SMILES [H+]
- isonocardicin C (MNXM58059; chebi:131920), C23H26N4O8, charge 0, SMILES [NH3+][C@@H](C(=O)N[C@H]1CN([C@@H](C(=O)[O-])C2=CC=C(O)C=C2)C1=O)C1=CC=C(OCC[C@H]([NH3+])C(=O)[O-])C=C1
- S-adenosyl-L-methionine (MNXM1363767; chebi:59789), C15H23N6O5S, charge 1, SMILES C[S+](CC[C@H]([NH3+])C(=O)[O-])C[C@H]1O[C@@H](N2C=NC3=C2N=CN=C3N)[C@H](O)[C@@H]1O
- nocardicin G (MNXM64827; chebi:131919), C19H19N3O6, charge 0, SMILES [NH3+][C@@H](C(=O)N[C@H]1CN([C@@H](C(=O)[O-])C2=CC=C(O)C=C2)C1=O)C1=CC=C(O)C=C1
EC numbers: 2.5.1.38 (isonocardicin synthase)

The same reaction in each source database:
- KEGG R10881 (S-adenosyl-L-methionine:nocardicin-G 3-amino-3-carboxypropyltransferase): S-Adenosyl-L-methionine + Nocardicin G <=> 5'-Methylthioadenosine + Isonocardicin C
- MetaCyc RXN-17837: S-adenosyl-L-methionine + nocardicin G => isonocardicin C + S-methyl-5'-thioadenosine + H+
- Rhea 49708: nocardicin G + S-adenosyl-L-methionine = isonocardicin C + S-methyl-5'-thioadenosine + H(+)
- ModelSEED rxn44697: S-Adenosyl-L-methionine + Nocardicin G = H+ + 5-Methylthioadenosine + Isonocardicin C
